Electrocatalysis with Molecular Transition-Metal Complexes for Reductive Organic Synthesis
Electrocatalysis with Molecular Transition-Metal Complexes for Reductive Organic Synthesis. Nicolas Kaeffer, et al. JACS Au. 2022 Jun 27;2(6):1266-1289. PMC9241009, F8

Mechanistic proposal for the Ullmann homocoupling of ArX electrocatalyzed by [NiII(dppe)Cl2]. Gray arrows indicate the reduction-first route, as a possible alternative pathway. s, solvent.
